Automatic matches of the figure's words to Homo sapiens gene names (unchecked): CD247, NF2, EPHB6, RHOBTB1, TP53, DDX18, TERF1, SIX1

Caption: Genomatix analysis output of genes displaying damaging mutations (nonsense, frameshift) with concurrent LOH of the remaining allele. The aggregation of genes were intimately associated to the TP53 pathway, highlighting the importance of this pathway in ACC tumorigenesis. Gene products are depicted as rounded rectangles, snip-sided rectangles signify proteins kinases and star-shaped symbols symbolize cofactors. The number of sources for a chemical association to established molecules (for pharmaceutic intervention purposes) is suggested in the top right corner of each symbol, whereas the lower right number denotes the number of recognized interactions within the signaling network in addition to the depicted association. Filled lines with arrows represent an activating effect; filled lines with stop line and circle designate inhibitory effect. Dotted lines symbolize evidence at the level of cocitation, as opposed to filled lines, which designate evidence at expert-curation level. Colored letter matrices suggest DNA-binding properties (known transcription factor).
Paper: Whole-Exome Sequencing Characterizes the Landscape of Somatic Mutations and Copy Number Alterations in Adrenocortical Carcinoma. C. Christofer Juhlin, et al. J Clin Endocrinol Metab. 2015 Mar;100(3):E493-E502. PMC5393505, Figure 3
Pathway figure: Network of damaging mutations in ACC associates to the TP53 pathway
